MNXR158116: 3R 3 Hydroxybutanoyl acyl carrier protein hydro lyase

Reaction: Trans Dec 2 enoyl acyl carrier protein + H2O = 3R 3 Hydroxydecanoyl acyl carrier protein
Not balanced or not checked.
Compounds:
- Trans Dec 2 enoyl acyl carrier protein (MNXM1091732; biggM:2tdeacp)
- H2O (WATER; mnx:WATER), H2O, charge 0, SMILES [H]O[H]
- 3R 3 Hydroxydecanoyl acyl carrier protein (MNXM1091780; biggM:3hdeacp)

The same reaction in each source database:
- BiGG HDEHL4 (3R 3 Hydroxybutanoyl acyl carrier protein hydro lyase): H2O H2O + Trans Dec 2 enoyl acyl carrier protein = 3R  3 Hydroxydecanoyl acyl carrier protein
